A biosynthetic gene cluster
Organism: Lactobacillus iners LEAF 2052A-d (NCBI taxon 879302)
Biosynthetic class: NRPS, Type I
Locus: AEKI01000023.1, positions 97423-105963. Evidence linking the locus to the compound: Heterologous expression
Annotation: completeness unknown, quality questionable.

Genes, in cluster order
HMPREF9217_0586 (EFQ48785.1; 309 aa, - strand): GroES-like protein. predicted role: biosynthetic, additional; domains ADH_N
HMPREF9217_0587 (EFQ48770.1; 1019 aa, - strand): AMP-binding enzyme. predicted role: biosynthetic; domain order AMP-binding - PP-binding
HMPREF9217_0588 (EFQ48811.1; 352 aa, - strand): hypothetical protein
HMPREF9217_0589 (EFQ48866.1; 343 aa, - strand): tRNA ligase class I (W and Y)
HMPREF9217_0590 (EFQ48788.1; 401 aa, - strand): transporter, major facilitator family protein. predicted role: transport
HMPREF9217_0591 (EFQ48791.1; 274 aa, - strand): hypothetical protein

References: PMID 35366417, doi:10.1016/j.cell.2022.03.008

This cluster makes phospho-tyrolose, tyrolose, tyrolitol, tyrocitabine-626 and 4 more (MIBiG BGC0002639).

Compounds
phospho-tyrolose: C14H20NO10P, 393.0825 Da; SMILES OC1=CC=C(C=C1)C[C@@H](C(O)=O)NCC([C@H](O)[C@H](O)COP(O)(O)=O)=O; structure evidence: Mass spectrometry [doi:10.1016/j.cell.2022.03.008]
tyrolose: C14H19NO7, 313.1162 Da; SMILES OC1=CC=C(C=C1)C[C@@H](C(O)=O)NCC2(O)[C@@H]([C@H](O)CO2)O; structure evidence: NMR [doi:10.1016/j.cell.2022.03.008]
tyrolitol: C14H21NO7, 315.1318 Da; SMILES OC1=CC=C(C=C1)C[C@@H](C(O)=O)NC[C@@H](O)[C@H](O)[C@H](O)CO; structure evidence: NMR [doi:10.1016/j.cell.2022.03.008]
tyrocitabine-626: C24H31N6O12P, 626.1738 Da; SMILES OC(C=C1)=CC=C1C[C@H]2[C@@](O3)(OP(O)(OC[C@@H]4[C@@H](O)[C@@H](O)[C@H](N5C=NC6=C(N)N=CN=C65)O4)=O)O[C@H]([C@@H](CO)O)[C@H]3CN2; structure evidence: MS/MS [doi:10.1016/j.cell.2022.03.008]; database ids npatlas:NPA033378, pubchem:169492500
tyrocitabine-668: C26H33N6O13P, 668.1843 Da; SMILES OC(C=C1)=CC=C1C[C@H]2[C@@](O3)(OP(O)(OC[C@@H]4[C@@H](OC(C)=O)[C@@H](O)[C@H](N5C=NC6=C(N)N=CN=C65)O4)=O)O[C@H]([C@@H](CO)O)[C@H]3CN2; structure evidence: MS/MS [doi:10.1016/j.cell.2022.03.008]; database ids npatlas:NPA033379
tyrocitabine-696: C28H37N6O13P, 696.2156 Da; SMILES OC(C=C1)=CC=C1C[C@H]2[C@@](O3)(OP(O)(OC[C@@H]4[C@@H](OC(CCC)=O)[C@@H](O)[C@H](N5C=NC6=C(N)N=CN=C65)O4)=O)O[C@H]([C@@H](CO)O)[C@H]3CN2; structure evidence: MS/MS [doi:10.1016/j.cell.2022.03.008]; database ids npatlas:NPA033380, pubchem:169492502, chebi:222564
tyrocitabine-724: C30H41N6O13P, 724.2469 Da; SMILES OC(C=C1)=CC=C1C[C@H]2[C@@](O3)(OP(O)(OC[C@@H]4[C@@H](OC(CCCCC)=O)[C@@H](O)[C@H](N5C=NC6=C(N)N=CN=C65)O4)=O)O[C@H]([C@@H](CO)O)[C@H]3CN2; structure evidence: MS/MS [doi:10.1016/j.cell.2022.03.008]; database ids npatlas:NPA033381
tyrocitabine-752: C32H45N6O13P, 752.2782 Da; SMILES OC(C=C1)=CC=C1C[C@H]2[C@@](O3)(OP(O)(OC[C@@H]4[C@@H](OC(CCCCCCC)=O)[C@@H](O)[C@H](N5C=NC6=C(N)N=CN=C65)O4)=O)O[C@H]([C@@H](CO)O)[C@H]3CN2; structure evidence: MS/MS [doi:10.1016/j.cell.2022.03.008]; database ids npatlas:NPA033382